Signalling family: CD80 signalling
Organism: Mus musculus
Source: CellChatDB v2

Ligand -> receptor pairs (+ joins subunits):
1. Cd80 -> Cd274 (cell-cell contact; PMID 17629517, 18585785)
2. Cd80 -> Cd28 (cell-cell contact; PMID 23954143)
3. Cd80 -> Ctla4 (cell-cell contact; PMID 23954143)

Ligand-side genes: Cd80 (T-lymphocyte activation antigen CD80)
Receptor genes: Cd274 (Programmed cell death 1 ligand 1); Cd28 (T-cell-specific surface glycoprotein CD28); Ctla4 (Cytotoxic T-lymphocyte protein 4)